A lipid-related gene of Macaca mulatta (LIPID MAPS Proteome Database).

KEGG pathways: Glycosphingolipid biosynthesis - ganglio series; Glycosphingolipid biosynthesis, ganglio series, LacCer => GT3; Glycosphingolipid biosynthesis - globo series; Glycosphingolipid biosynthesis - lacto and neolacto series; Metabolic pathways
GO function: sialyltransferase activity (IEA)
GO process: cellular response to heat (IEA); positive regulation of cell proliferation (IEA); protein glycosylation (IEA)
GO component: integral component of Golgi membrane (IEA)
Domains: Glycosyl transferase, family 29; Sialyltransferase

The entry described above is ST8SIA1, ST8 alpha-N-acetyl-neuraminide alpha-2,8-sialyltransferase 1 (Macaca mulatta).